Antidepressive Agents
organism not stated, Comparative Toxicogenomics Database, MeSH D000928

Antidepressive Agents affects the expression of mRNA:
- BDNF (PMID 21666748)

Effects on cell and tissue processes:
- Antidepressive Agents results in increased cell differentiation, in Hippocampus, Neurons (PMID 17473392)
